MNXR146540: prostamide/prostaglandin F2alpha synthase

Reaction: Glutaredoxin (oxidized) (MNXM729075) + H2O (WATER) = H2O2 (MNXM732620) + Glutaredoxin (reduced) (MNXM741333)
Not balanced or not checked.
Compounds:
- Glutaredoxin (oxidized) (MNXM729075; biggM:grxox), C6H7NO2S2*2, charge 0, SMILES [*]C(=O)C1CSSCC([*])C(=O)N1
- H2O (WATER; mnx:WATER), H2O, charge 0, SMILES [H]O[H]
- H2O2 (MNXM732620; chebi:16240), H2O2, charge 0, SMILES [H]OO[H]
- Glutaredoxin (reduced) (MNXM741333; biggM:grxrd), C6H9NO2S2*2, charge 0, SMILES [*]C(=O)C(CS)NC(=O)C([*])CS
EC numbers: 1.11.1.15 (Transferred entry: 1.11.1.24, 1.11.1.25, 1.11.1.26, 1.11.1.27, 1.11.1.28 and 1.11.1.29); 1.11.1.20 (prostamide/prostaglandin F2alpha synthase)

The same reaction in each source database:
- SABIO-RK 11213: Reduced thioredoxin + H2O2 = H2O + Oxidized thioredoxin
